Zfp90 (MGI:MGI:104786)
GO-CAM causal activity model. Organism: Mus musculus.

Annotated activities:
- Zfp90 has DNA binding [direct assay: PMID 7576184]
- Zfp90 acts causally upstream of or within negative regulation of transcription by RNA polymerase II [direct assay: PMID 7576184]
Other statements:
- Zfp90 (located in nucleus) [direct assay: PMID 7576184]